Olfr433: innate immunity interactions
Curated in InnateDB. Organism: Mus musculus.

Stat4 interacts with Olfr433 (transcriptional regulation; Olfr433 dna). chromatin immunoprecipitation array, CD4-positive helper T cell, PMID 19710469